Organism: Homo sapiens
Source: PhosphoSitePlus regulatory sites

Modified sites with a known effect (6):
- S73 phosphorylation: AEAQVPDsDEQFVPD | domain ETS_PEA3_N | function: protein stabilization; molecular association, regulation | protein binding: COP1 (disrupted) | PMID 28373072
- K96 sumoylation: HSPTTRIkKEPQSPR | domain ETS_PEA3_N | process: transcription, inhibited | PMID 17585876
- K226 sumoylation: PYPQQSFkQEYHDPL | domain ETS_PEA3_N | process: transcription, inhibited | PMID 17585876
- K260 sumoylation: PGAGVVIkQEQTDFA | domain ETS_PEA3_N | process: transcription, inhibited | PMID 17585876
- K322 sumoylation: EKFEGDIkQEGVGAF | domain ETS_PEA3_N | process: transcription, inhibited | PMID 17585876
- Y392 phosphorylation: KNRPAMNyDKLSRSL | domain Ets | function: intracellular localization | process: cell motility, induced; transcription, induced | note: promotes lymph node metastasis of BCa cells | PMID 36670069

Protein: ETV4 (ETS variant transcription factor 4)
Protein type: DNA-binding
UniProt: P43268
